A mathematical model (Arabidopsis thaliana)

Compartments: Cell (size 1) GO:0005623

Species
- Phosphohomoserine: symbol Phser; initial 0; CHEBI:15961; KEGG C01102
- Threonine: symbol Thr; initial 0; fixed; CHEBI:16857; KEGG C00188
- Cystathionine: initial 0; fixed; CHEBI:17482; KEGG C02291
- Homoserine: symbol Hser; initial 0; fixed; CHEBI:15699; KEGG C00263
- Inorganic phosphate: symbol Phi; initial 10000; fixed; CHEBI:18367; KEGG C00009
- Cysteine: symbol Cys; initial 15; fixed; CHEBI:17561; KEGG C00097
- S-adenosylmethionine: symbol AdoMet; initial 20; fixed; CHEBI:15414; KEGG C00019
- Cystathionine gamma-synthase: symbol CGS; initial 0.7; fixed; UniProt P55217 CGS1
- Threonine synthase: symbol TS; initial 5; fixed; UniProt Q9S7B5 TS1

Reactions
1. Phosphohomoserine synthesis: Homoserine <=> Phosphohomoserine
   rate = compartment * V0
   with V0 = 1 microM per second
   EC 2.7.1.39, GO:0004413, KEGG R01775
2. Cystathionine gamma-synthase: Phosphohomoserine + Cysteine <=> Cystathionine + Inorganic phosphate
   modifier: Cystathionine gamma-synthase (raises the rate)
   rate = CGS * kcat2 / (1 + KmCYS / Cys) * Phser / (Phser + KmPHSER * (1 + Phi / Ki2) / (1 + KmCYS / Cys))
   with kcat2 = 30 microM, KmCYS = 460 microM, KmPHSER = 2500 microM, Ki2 = 2000 microM
   EC 2.5.1.48, GO:0003962
3. Threonine Synthase: Phosphohomoserine <=> Threonine + Inorganic phosphate
   modifiers: S-adenosylmethionine (raises the rate), Threonine synthase (raises the rate)
   rate = TS * (0.00059 + 0.062 * AdoMet^2.9 / (32^2.9 + AdoMet^2.9)) * Phser / (1 + Phi / Ki3)
   with Ki3 = 1000 microM
   KEGG R01466, EC 4.2.3.1, GO:0004795

This is Curien2003_MetThr_synthesis (BioModels BIOMD0000000068).

Organism: Arabidopsis thaliana
Publication: PMID 14622248
Annotated as: GO:0019283, GO:0009088, KEGG map00260, KEGG map00271

This a model from the article:
A kinetic model of the branch-point between the methionine and threonine biosynthesis pathways in Arabidopsis thaliana.
Curien G, Ravanel S, Dumas R Eur. J. Biochem. 2003 Dec; Volume: 270 (Issue: 23 )]:4615-27 14622248 ,
Abstract:
This work proposes a model of the metabolic branch-point between the methionine and threonine biosynthesis pathways in Arabidopsis thaliana which involves kinetic competition for phosphohomoserine between the allosteric enzyme threonine synthase and the two-substrate enzyme cystathionine gamma-synthase. Threonine synthase is activated by S-adenosylmethionine and inhibited by AMP. Cystathionine gamma-synthase condenses phosphohomoserine to cysteine via a ping-pong mechanism. Reactions are irreversible and inhibited by inorganic phosphate. The modelling procedure included an examination of the kinetic links, the determination of the operating conditions in chloroplasts and the establishment of a computer model using the enzyme rate equations. To test the model, the branch-point was reconstituted with purified enzymes. The computer model showed a partial agreement with the in vitro results. The model was subsequently improved and was then found consistent with flux partition in vitro and in vivo. Under near physiological conditions, S-adenosylmethionine, but not AMP, modulates the partition of a steady-state flux of phosphohomoserine. The computer model indicates a high sensitivity of cystathionine flux to enzyme and S-adenosylmethionine concentrations. Cystathionine flux is sensitive to modulation of threonine flux whereas the reverse is not true. The cystathionine gamma-synthase kinetic mechanism favours a low sensitivity of the fluxes to cysteine. Though sensitivity to inorganic phosphate is low, its concentration conditions the dynamics of the system. Threonine synthase and cystathionine gamma-synthase display similar kinetic efficiencies in the metabolic context considered and are first-order for the phosphohomoserine substrate. Under these conditions outflows are coordinated.
SBML level 2 code generated for the JWS Online project by Jacky Snoep using PySCeS
Run this model online at http://jjj.biochem.sun.ac.za
To cite JWS Online please refer to: Olivier, B.G. and Snoep, J.L. (2004) Web-based modelling using JWS Online , Bioinformatics, 20:2143-2144
Biomodels Curation The model simulates the flux for TS and CGS under conditions given in Table 2 and reproduces the dotted lines given in Table 3 of the paper. There is a typo in the equation for the apparent specificity constant for Phser, Kts (equation13). This was changed after communication with the authors to be: Kts = 5.9E-4+6.2E-2*pow(AdoMet,2.9)/(pow(32,2.9)+pow(AdoMet,2.9)). The model was successfully tested on Jarnac and Copasi. Due to a suggestion from Pedro Mendez the parameter AdoMet, TS and CGS where made constant species.